Protein: RRM2 (ribonucleotide reductase regulatory subunit M2)
Organism: Homo sapiens
Source: PhosphoSitePlus regulatory sites
Protein type: EC 1.17.4.1; Nucleotide Metabolism - purine; Nucleotide Metabolism - pyrimidine; Other Amino Acids Metabolism - glutathione; Oxidoreductase
UniProt: P31350

Modified sites with a known effect (4):
- S20 phosphorylation: DPQQLQLsPLKGLSL | process: transcription, induced; signaling pathway regulation | note: Beta-catenin-LEF/TCF transcriptional activity ; Wnt signaling pathway | PMID 17693683
- T33 phosphorylation: SLVDKENtPPALSGT | function: protein degradation; molecular association, regulation; ubiquitination; intracellular localization | process: cell cycle regulation; DNA repair, inhibited | protein binding: CCNF (induced) | PMID 22632967; 26602815
- K95 acetylation: HDIWQMYkKAEASFW | function: molecular association, regulation | process: cell cycle regulation; cell growth, inhibited | protein binding: RRM2 (induced) | note: K95 disrupts its homodimerization, RRM2 is deacetylated following DNA damage | PMID 31324785
- Y221 phosphorylation: IGDKEATyGERVVAF | domain Ribonuc_red_sm | function: enzymatic activity, induced | PMID 20484015
